Candidate Homo sapiens genes, from OCR of the figure and alias matching: TRADD, FADD, BID, BMF

Caption: Extrinsic apoptotic pathway is induced by activation of the membrane death receptors that leads to activation of the effector caspases and triggers caspase cascade that leads to cleavage of the caspases final targets, among the others: nuclear lamins, DFF45, PARP. Intrinsic pathway is triggered by DNA damage, gamma radiation, UV radiation, excessive ROS levels, virus infection or oncogenes activation. Activation of Bcl2 proteins leads to release of cytochrome c from mitochondrial intermembrane space leads to formation of apoptosome that induces activation of caspase-9 and effector caspase.
Paper: RPE Necroptosis in Response to Oxidative Stress and in AMD. Jakub Hanus, et al. Ageing Res Rev. ;24(0 0):286-298. PMC4661094, F1
Pathway figure: RPE Necroptosis in Response to Oxidative Stress and in AMD
